Organism: Clostridium botulinum (strain Hall / ATCC 3502 / NCTC 13319 / Type A)

Sub-pathway: S-adenosyl-L-methionine from L-methionine
Step 1 of 1: S-adenosylmethionine synthase, gene metK (CBO0168), UniProt A5HY62, EC 2.5.1.6
  L-methionine + ATP + H2O = S-adenosyl-L-methionine + phosphate + diphosphate [RHEA:21080]
  Cofactors: Mg(2+), K(+)
  Location: Cytoplasm
  Function: Catalyzes the formation of S-adenosylmethionine (AdoMet) from methionine and ATP. The overall synthetic reaction is composed of two sequential steps, AdoMet formation and the subsequent tripolyphosphate hydrolysis which occurs prior to release of AdoMet from the enzyme.
  Evidence for the pathway: by sequence model

Pathway: S-adenosyl-L-methionine biosynthesis (amino-acid biosynthesis) in Clostridium botulinum (strain Hall / ATCC 3502 / NCTC 13319 / Type A).
